Paired box
Organism: Homo sapiens
Source: UniProt keyword, keyword

Members (9):
1. PAX1, PAX2, PAX3, PAX4, PAX5, PAX6, PAX7, PAX8, PAX9